TARS3 (threonyl-tRNA synthetase-like 2)
Signalling relations curated in SPIKE. Organism: Homo sapiens.

- Interacts with: TRAF6 (Y2H) [PMID 17145710]; PRKAB1 (Y2H) [PMID 17145710]